ADGRB1 (Homo sapiens): relations recorded in Comparative Toxicogenomics Database

ADGRB1 is affected by (S)-naringenin [PMID 36235125]; Arsenic [PMID 25304211]; S-(1,2-dichlorovinyl)-L-cysteine [PMID 35811015]; Selenium [PMID 19244175]; Vitamin E [PMID 19244175]; acrylamide [PMID 32763439]; aldehyde [PMID 25014914]; aristolochic acid A [PMID 33212167]; benzo[a]pyrene [PMID 27901495, 30157460]; benzo[e]pyrene [PMID 30157460]; bisphenol A [PMID 36235125, 36982678]; butanal [PMID 26079696]; ethylparaben [PMID 37690743]; lead(0) [PMID 28903495]; methapyrilene [PMID 30157460]; pentanal [PMID 26079696]; propanal [PMID 26079696]; quercetin [PMID 36982678]; quercitrin [PMID 25193878]; triclosan [PMID 30510588]; valproic acid [PMID 29154799].